Enzyme: NRK
Organism: Homo sapiens
Modification: phosphorylation
Protein name: Nik-related protein kinase

Substrates and sites (the sources may list a subunit or partner of the modifying enzyme):
CFL1: Ser3 [HPRD, KEA, PhosphoSite, phosphoELM; PMID 11340065, 11418599, 11925442, 18491316, 18578522, 18669648, 18702456, 19413330, 19651622, 20058876, 20068231, 9655398, 12837278]